MNXR97939: Enterobactin hydrolase

Reaction: 2-3-dihydroxybenzoylserine trimer (MNXM145882) [side 1] = enterobactin (MNXM883) [side 1] + H2O (WATER) [side 2]
Not balanced or not checked. Transport between compartments.
Compounds:
- 2-3-dihydroxybenzoylserine trimer (MNXM145882; biggM:23dhbzs3)
- enterobactin (MNXM883; chebi:77805), C30H26N3O15, charge -1, SMILES O=C(N[C@H]1COC(=O)[C@@H](NC(=O)C2=CC=CC(O)=C2O)COC(=O)[C@@H](NC(=O)C2=C(O)C(O)=CC=C2)COC1=O)C1=CC=CC(O)=C1[O-]
- H2O (WATER; mnx:WATER), H2O, charge 0, SMILES [H]O[H]

The same reaction in each source database:
- BiGG ENTERHpp (Enterobactin hydrolase): 2-3-dihydroxybenzoylserine trimer [periplasm] = H2O H2O [cytosol] + Enterochelin [periplasm]
